Regulon: LexA regulon
Species: Delftia acidovorans SPH-1
Database: RegPrecise 3
Biological process: SOS response
Effector: DNA damage
Regulator family: LexA
Regulator locus tag: Daci_3565
Regulog: LexA - Comamonadaceae
Regulator type: Transcription factor
Regulation mode: repressor
Size: 9 genes in 5 operons
Method: comparative genomics reconstruction; positions are relative to the first gene's start codon

Regulated operons:
- lexA. Sites: AACTGGTTAAAAATACAGAT at -83 (score 5.8); TACTGTATAAATCATCAGAT at -64 (score 4.7). Genes: lexA (Daci_3565): SOS-response repressor and protease LexA (EC 3.4.21.88).
- imuA-imuB-dnaE2. Site: TGCTGTATATTCATACAGTA at -35 (score 5.8). Genes: imuA (Daci_4263): Predicted RecA/RadA recombinase; imuB (Daci_4262): DNA polymerase-like protein PA0670; dnaE2 (Daci_4261): DNA polymerase III alpha subunit (EC 2.7.7.7).
- PF08774-PF06733. Site: GACTGTATAAAGATACAGTT at -54 (score 5.6). Genes: PF08774 (Daci_5814): Hypothetical protein, restriction endonuclease-like VRR-NUC domain; PF06733 (Daci_5813): DinG family ATP-dependent helicase CPE1197.
- PF04055. Site: GACTGTATTTTTATACAGTT at 2 (score 5.6). Genes: PF04055 (Daci_2403): DNA repair photolyase.
- recA-recX. Site: TACTGTTCAAGCATCCAGCC at -66 (score 4.3). Genes: recA (Daci_0874): Recombinase A; recX (Daci_0873): Regulatory protein RecX.
